D-apionate oxidoisomerase
EC 1.1.1.421
Class: Oxidoreductases > Acting on the CH-OH group of donors > With NAD+ or NADP+ as acceptor
Systematic name: D-apionate:NAD+ oxidoreductase (isomerizing)
Also called: apnO (gene name)

Reaction
  D-apionate + NAD+ = 3-oxoisoapionate + NADH + H+

Reactions in KEGG
  D-Apionate + NAD+ <=> 3-Oxoisoapionate + NADH + H+ (R12503)

Substrates
  D-apionate; NAD+

Products
  3-oxoisoapionate; NADH; H+

Comment
  The enzyme, characterized from several bacterial species, participates in the degradation of D-apionate. The reaction involves migration of a hydroxymethyl group from position 3 to position 2 and oxidation of the 3-hydroxyl group. Stereospecificity of the product, 3-oxoisoapionate, has not been determined.

Orthologs
  D-apionate oxidoisomerase (apnO, K23245)

History
  EC 1.1.1.421 created 2019

References
  Carter MS et al. Functional assignment of multiple catabolic pathways for D-apiose. Nat Chem Biol 14:696-705 (2018) PMID:29867142
